Automatic matches of the figure's words to Homo sapiens gene names (unchecked): CD2, ATF6, EIF2A, ATF4, BAX, TRAF2

Caption: Schematic diagram of the cadmium (Cd2+)-mediated endoplasmic reticulum apoptotic pathway
Paper: Molecular Mechanisms of Cadmium-Induced Apoptosis in Fish Cells: A Review. Yun Dai, et al. Int J Mol Sci. 2026 May;27(9). PMC13164251, F7
Pathway figure: Molecular Mechanisms of Cadmium-Induced Apoptosis in Fish Cells: A Review
